Complex: MCM complex
Organism: Caenorhabditis elegans
Complex Portal accession: CPX-4482
Also called: MCM2-7 complex; MCM2-7; Minichromosome maintenance (Mcm) 2-7; MCM2-7 replicative helicase; MCM2-7 pre-RC and replicative helicase complex
Assembly: Heterohexamer

Essential for 'once per cell cycle' DNA replication initiation and elongation in eukaryotic cells, associates with the origins of DNA replication to form part of the pre-replicative complex. Activation of the MCM complex at origins by cyclin-dependent kinases and the cdc-7 protein kinase (O01493) leads to initiation of DNA synthesis. MCM2-7 complexes unwind the double stranded DNA at the origins, recruit DNA polymerases and initiate DNA synthesis.

Properties: Two single hexameric complexes are loaded onto double-stranded origin DNA to form a double hexameric ing-shaped, toroidal complex which uses ATP binding and hydrolysis to engage DNA within its central channel.. The MCM2-MCM5 interaction appears to be the gate that promotes the opening of the MCM2–7 complex. The isolated N-terminal domain of each subunit drives assembly into a head-to-head double hexamer, Forms ATPase active sites at clefts between dimer interfaces, with one subunit contributing the P loop (a series of loops connecting adjacent parallel beta-strands), while the adjoining subunit contributes the lid, positioned C terminal to the P-loop domain. The P loop contains motifs involved in binding ATP (Walker A box) and orienting the nucleophilic water molecule (Walker B box), while the lid domain contains arginine finger motifs that contact the gamma-phosphate of ATP but only dimers of 7:3 and 4:7 appear to be active. Two single hexameric complexes are loaded onto double-stranded origin DNA to form a double hexameric ing-shaped, toroidal complex which uses ATP binding and hydrolysis to engage DNA within its central channel.. The MCM2-MCM5 interaction appears to be the gate that promotes the opening of the MCM2–7 complex. The isolated N-terminal domain of each subunit drives assembly into a head-to-head double hexamer, Forms ATPase active sites at clefts between dimer interfaces, with one subunit contributing the P loop (a series of loops connecting adjacent parallel beta-strands), while the adjoining subunit contributes the lid, positioned C terminal to the P-loop domain. The P loop contains motifs involved in binding ATP (Walker A box) and orienting the nucleophilic water molecule (Walker B box), while the lid domain contains arginine finger motifs that contact the gamma-phosphate of ATP but only dimers of 7:3 and 4:7 appear to be active.

Gene Ontology: DNA replication origin binding (GO:0003688); premeiotic DNA replication (GO:0006279); MCM complex (GO:0042555); single-stranded DNA binding (GO:0003697); DNA helicase activity (GO:0003678)

Components:
1. mcm-7 (UniProt O16297), 1 copy
2. mcm-6 (DNA replication licensing factor mcm-6, UniProt P34647), 1 copy
3. mcm-5 (DNA replication licensing factor mcm-5, UniProt Q21902), 1 copy
4. mcm-4 (DNA replication licensing factor mcm-4, UniProt Q95XQ8), 1 copy
5. mcm-3 (UniProt Q9XVR7), 1 copy
6. mcm-2 (UniProt Q9XXI9), 1 copy

EC: 3.6.4.12
Rhea reactions: RHEA:13065
Evidence: biological system reconstruction evidence based on inference from background scientific knowledge used in manual assertion (ECO:0005547)
References: PMID 21146520